Pathway figure: Simplified model on the effect of  and flg22 on AtPep-triggered responses
Paper: The Anticipation of Danger: Microbe-Associated Molecular Pattern Perception Enhances AtPep-Triggered Oxidative Burst. Pascale Flury, et al. Plant Physiol. 2013 Apr;161(4):2023-2035. PMC3613473, F8
Candidate Homo sapiens genes, from OCR of the figure and alias matching: MAPK10, MAPK12, MAPK9, MAPK14, MAPK1, MAPK8, MAPK3, MAPK13, MAPK11

Caption: Simplified model on the effect of and flg22 on AtPep-triggered responses. A, In untreated wild-type plants, AtPeps elicit a moderate defense response compared with -triggered responses (; ). A so-far-unknown PEPR-specific pathway leading to RbohD/RbohF activation is only weakly expressed; therefore, AtPeps trigger only low amounts of apoplastic . B, positively regulates PEPR abundance. Increased levels of PEPRs trigger stronger responses upon AtPep perception. C, Previous perception of flg22 specifically triggers expression of the PEPR-specific pathway. Thus, subsequent treatments with AtPeps lead to highly induced production, but other AtPep-triggered responses remain unchanged.
